Pathway figure: Quantifying T Cell Cross-Reactivity: Influenza and Coronaviruses
Paper: Quantifying T Cell Cross-Reactivity: Influenza and Coronaviruses. Jessica Ann Gaevert, et al. Viruses. 2021 Sep;13(9):1786. PMC8472275, F9

Caption: Differentiation pathway during a T cell immune response to a viral infection. During a viral infection we have the following events: (i) Naive cells, N, differentiate into effector cells with rate when presented with VDPs they recognize. (ii) Effector cells, E, proliferate with rate . (iii) Memory cells, M, differentiate into effector cells with rate when presented with VDPs they recognize. Naive cells are homeostatically maintained by survival stimuli from self-pMHCs with rate . Memory cells are homeostatically maintained by survival stimuli from cytokines with rate . Naive, effector and memory cells die at (per cell) rates , and , respectively. Once infection is cleared, effector cells differentiate into memory cells at a rate . We assume is such that , with a fraction in the range of 5–10 % [].
